Glycerophospholipid metabolism in Pyrobaculum arsenaticum (strain DSM 13514 / JCM 11321 / PZ6)

Class: Membrane lipid metabolism

Member: Geranylgeranylglyceryl phosphate synthase, gene Pars_1793, UniProt A4WLS7, EC 2.5.1.41
  sn-glycerol 1-phosphate + (2E,6E,10E)-geranylgeranyl diphosphate = sn-3-O-(geranylgeranyl)glycerol 1-phosphate + diphosphate [RHEA:23404]
  Cofactors: Mg(2+)
  Location: Cytoplasm
  Evidence for the pathway: by sequence model
Member: CDP-archaeol synthase, gene carS (Pars_2316), UniProt A4WN93, EC 2.7.7.67
  2,3-bis-O-(geranylgeranyl)-sn-glycerol 1-phosphate + CTP + H(+) = CDP-2,3-bis-O-(geranylgeranyl)-sn-glycerol + diphosphate [RHEA:25690]
  Cofactors: Mg(2+)
  Location: Cell membrane; Multi-pass membrane protein
  Evidence for the pathway: by sequence model
Member: Glycerol-1-phosphate dehydrogenase [NAD(P)+], gene egsA (Pars_1827), UniProt A4WLW1, EC 1.1.1.261
  sn-glycerol 1-phosphate + NAD(+) = dihydroxyacetone phosphate + NADH + H(+) [RHEA:21412]
  sn-glycerol 1-phosphate + NADP(+) = dihydroxyacetone phosphate + NADPH + H(+) [RHEA:21416]
  Cofactors: Zn(2+)
  Location: Cytoplasm
  Evidence for the pathway: by sequence model
